Triptorelin (USAN/INN)
KEGG drug D06247

Properties:
  Formula: C64H82N18O13
  Exact mass: 1310.6309
  Mol weight: 1311.45

Efficacy:
  Antineoplastic, Gonadotropin-releasing hormone receptor agonist

Targets:
  GNRHR

Pathways of the targets:
  Neuroactive ligand-receptor interaction (hsa04080)
  GnRH signaling pathway (hsa04912)

Class:
  Hormonal agent
  DG01494  Gonadotropin-releasing hormone receptor agonist

Classification:
  Anatomical Therapeutic Chemical (ATC) classification > L ANTINEOPLASTIC AND IMMUNOMODULATING AGENTS > L02 ENDOCRINE THERAPY > L02A HORMONES AND RELATED AGENTS > L02AE Gonadotropin releasing hormone analogues > L02AE04 Triptorelin
  Drug groups > Hormonal agent > DG01494  Gonadotropin-releasing hormone receptor agonist > DG00732  Triptorelin
  Target-based classification of drugs > G Protein-coupled receptors > Rhodopsin family > Gonadotropin-releasing hormone > GNRHR

Comment:
  ATC code: L02AE04
  Chemical structure group: DG00732
  Product (DG00732): D06248<US>

Cross-references:
  CAS: 57773-63-4
  PubChem: 47207905
  LigandBox: D06247
  NIKKAJI: J33.170H
